LINC02315 (Homo sapiens): relations recorded in Comparative Toxicogenomics Database
Gene-to-gene relations here were derived automatically, often by joining two papers through a shared chemical. They need not mean that one gene acts on the other.

LINC02315 has its state changed by AQP7 [PMID 11972053, 32406909]; AQP9 [PMID 11972053, 19341753, 32406909]; AS3MT [PMID 28537708, 32406909]; CTSL [PMID 23968587, 32406909]; GSTO1 [PMID 16930657, 32406909]; PNP [PMID 12928150, 19248796, 32406909]; SLCO1B1 [PMID 16479312, 32406909].
LINC02315 is affected by arsenite(3-) [PMID 32406909].
LINC02315 is in a complex with G3BP1.